Rgs20 (MGI:MGI:1929866)
Organism: Mus musculus
Type: Gene Ontology causal activity model

Annotated activities:
- Rgs20 has GTPase activator activity [PMID 11342430]
- Rgs20 acts causally upstream of or within G protein-coupled receptor signaling pathway [PMID 11342430]
Other statements:
- Rgs20 (located in Golgi apparatus) [PMID 11342430]